Valine, leucine and isoleucine degradation in Staphylococcus aureus
Subsystem of Staphylococcus aureus N315 (BioModels MODEL2007150001), a genome-scale metabolic model of Staphylococcus aureus. It holds 13 reactions and 9 genes.
The model assigns no subsystems; reactions are grouped by the KEGG pathway of their KEGG reaction, so a group may be only a fragment of its pathway.

1. (2S,3S)-3-hydroxy-2-methylbutanoyl-CoA:NAD+ oxidoreductase, EC 1.1.1.35, 1.1.1.178
   (2S,3S)-3-Hydroxy-2-methylbutanoyl-CoA + NAD+ ⇌ 2-Methylacetoacetyl-CoA + NADH + H+  (cytosol)
   Genes: SA0224

2. Propanoyl-CoA:acetyl-CoA C-acyltransferase, EC 2.3.1.9, 2.3.1.16
   Propanoyl-CoA + Acetyl-CoA ⇌ CoA + 2-Methylacetoacetyl-CoA  (cytosol)
   Genes: SA0342 or SA0534 or SA0223

3. 3-Hydroxy-2-methylpropanoate:NAD+ oxidoreductase, EC 1.1.1.31, 1.1.1.35
   (S)-3-Hydroxyisobutyrate + NAD+ ⇌ (S)-Methylmalonate semialdehyde + NADH + H+  (cytosol)
   Genes: SA0224

4. (S)-Methylmalonate semialdehyde:NAD+ oxidoreductase, EC 1.2.1.3
   (S)-Methylmalonate semialdehyde + NAD+ + H2O ⇌ Methylmalonate + NADH  (cytosol)
   Genes: SA0162 or SA1736 or SA1924

5. 3-Methylbutanoyl-CoA:(acceptor) 2,3-oxidoreductase, EC 1.3.8.4, 1.3.8.7
   3-Methylbutanoyl-CoA + FAD ⇌ 3-Methylcrotonyl-CoA + FADH2  (cytosol)

6. 3-Hydroxyisopentyl-CoA hydro-lyase, EC 4.2.1.17
   3-Hydroxyisovaleryl-CoA ⇌ 3-Methylcrotonyl-CoA + H2O  (cytosol)

7. (S)-3-Hydroxy-3-methylglutaryl-CoA acetoacetyl-CoA-lyase, EC 2.3.3.10
   (S)-3-Hydroxy-3-methylglutaryl-CoA + CoA ⇌ Acetyl-CoA + H2O + Acetoacetyl-CoA  (cytosol)
   Genes: SA2334

8. Acetyl-CoA:acetyl-CoA C-acetyltransferase, EC 2.3.1.9, 2.3.1.16
   2 Acetyl-CoA ⇌ CoA + Acetoacetyl-CoA  (cytosol)
   Genes: SA0342 or SA0534 or SA0223

9. L-Leucine:2-oxoglutarate aminotransferase, EC 2.6.1.6, 2.6.1.42, 2.6.1.67
   L-Leucine + 2-Oxoglutarate ⇌ 4-Methyl-2-oxopentanoate + L-Glutamate  (cytosol)
   Genes: SA0512

10. L-Valine:2-oxoglutarate aminotransferase, EC 2.6.1.6, 2.6.1.42
   L-Valine + 2-Oxoglutarate ⇌ 3-Methyl-2-oxobutanoic acid + L-Glutamate  (cytosol)
   Genes: SA0512

11. L-Isoleucine:2-oxoglutarate aminotransferase, EC 2.6.1.42
   L-Isoleucine + 2-Oxoglutarate ⇌ (S)-3-Methyl-2-oxopentanoic acid + L-Glutamate  (cytosol)
   Genes: SA0512

12. (2S,3S)-3-Hydroxy-2-methylbutanoyl-CoA hydro-liase, EC 4.2.1.17
   (2S,3S)-3-Hydroxy-2-methylbutanoyl-CoA ⇌ 2-Methylbut-2-enoyl-CoA + H2O  (cytosol)

13. (S)-3-Hydroxyisobutyryl-CoA hydro-lyase, EC 4.2.1.17
   2-Methylprop-2-enoyl-CoA + H2O ⇌ (S)-3-Hydroxyisobutyryl-CoA  (cytosol)

Genes: SA0224, SA0162, SA1736, SA1924, SA0342, SA0534, SA0223, SA2334, SA0512